RHEA:61908: N-benzoyl-L-phenylalaninol + benzoate + L-phenylalanine + 2 ATP = asperphenamate + 2 AMP + 2 diphosphate + H(+)

Left side:
- N-benzoyl-L-phenylalaninol: CHEBI:145107; formula C16H17NO2, charge 0; SMILES O=C(N[C@H](CO)Cc1ccccc1)c1ccccc1
- benzoate: CHEBI:16150; formula C7H5O2, charge -1; SMILES O=C([O-])c1ccccc1
- L-phenylalanine [L-phenylalanine zwitterion]: CHEBI:58095; formula C9H11NO2, charge 0; SMILES [NH3+][C@@H](Cc1ccccc1)C(=O)[O-]
- 2 x ATP [ATP(4−)]: CHEBI:30616; formula C10H12N5O13P3, charge -4; SMILES Nc1ncnc2c1ncn2[C@@H]1O[C@H](COP(=O)([O-])OP(=O)([O-])OP(=O)([O-])[O-])[C@@H](O)[C@H]1O
Right side:
- asperphenamate: CHEBI:145105; formula C32H30N2O4, charge 0; SMILES O=C(N[C@H](COC(=O)[C@H](Cc1ccccc1)NC(=O)c1ccccc1)Cc1ccccc1)c1ccccc1
- H(+) [hydron]: CHEBI:15378; formula H, charge 1; SMILES [H+]
- 2 x AMP [adenosine 5'-monophosphate(2−)]: CHEBI:456215; formula C10H12N5O7P, charge -2; SMILES Nc1ncnc2c1ncn2[C@@H]1O[C@H](COP(=O)([O-])[O-])[C@@H](O)[C@H]1O
- 2 x diphosphate [diphosphate(3−)]: CHEBI:33019; formula HO7P2, charge -3; SMILES O=P([O-])([O-])OP(=O)([O-])O
Reaction SMILES (left to right): O=C(N[C@H](CO)CC1=CC=CC=C1)C1=CC=CC=C1.O=C([O-])C1=CC=CC=C1.[NH3+][C@@H](CC1=CC=CC=C1)C(=O)[O-].NC1=NC=NC2=C1N=CN2[C@@H]1O[C@H](COP(=O)([O-])OP(=O)([O-])OP(=O)([O-])[O-])[C@@H](O)[C@H]1O.NC1=NC=NC2=C1N=CN2[C@@H]1O[C@H](COP(=O)([O-])OP(=O)([O-])OP(=O)([O-])[O-])[C@@H](O)[C@H]1O>>O=C(N[C@H](COC(=O)[C@H](CC1=CC=CC=C1)NC(=O)C1=CC=CC=C1)CC1=CC=CC=C1)C1=CC=CC=C1.NC1=NC=NC2=C1N=CN2[C@@H]1O[C@H](COP(=O)([O-])[O-])[C@@H](O)[C@H]1O.NC1=NC=NC2=C1N=CN2[C@@H]1O[C@H](COP(=O)([O-])[O-])[C@@H](O)[C@H]1O.O=P([O-])([O-])OP(=O)([O-])O.O=P([O-])([O-])OP(=O)([O-])O.[H+]
Status: approved, chemically balanced.
Comment: This reaction starts by the ligation of the substrates to the carrier domain of the NRPS (nonribosomal peptide synthetase). The route followed in similar reactions, involves the activation of the substrate by adenylation, this is the reason the reaction includes ATP hydrolysis to AMP and diphosphate.

Enzymes curated in Swiss-Prot (1 proteins, 1 organisms):
- Penicillium brevicompactum: apmB, Nonribosomal peptide synthetase apmB (A0A1W6BT46; physiological direction left-to-right; experimental; PMID:29719714)

Literature: PMID:29719714
